Reaction: (E)-phenylacetaldehyde oxime + H(+) + O2 + L-cysteine + NADPH = S-(Phenylacetothiohydroximoyl)-L-cysteine + NADP(+) + 2 H2O
Mass and charge balanced.
Compounds:
- (E)-phenylacetaldehyde oxime (MNXM1108058; chebi:47793), C8H9NO, charge 0, SMILES O/N=C/CC1=CC=CC=C1
- H(+) (MNXM1; mnx:PROTON), H, charge 1, SMILES [H+]
- O2 (MNXM735438; chebi:15379), O2, charge 0, SMILES O=O
- L-cysteine (MNXM738068; chebi:35235), C3H7NO2S, charge 0, SMILES [NH3+][C@@H](CS)C(=O)[O-]
- NADPH (MNXM738702; chebi:57783), C21H26N7O17P3, charge -4, SMILES NC(=O)C1=CN([C@@H]2O[C@H](COP(=O)([O-])OP(=O)([O-])OC[C@H]3O[C@@H](N4C=NC5=C4N=CN=C5N)[C@H](OP(=O)([O-])[O-])[C@@H]3O)[C@@H](O)[C@H]2O)C=CC1
- S-(Phenylacetothiohydroximoyl)-L-cysteine (MNXM5924; chebi:80979), C11H14N2O3S, charge 0, SMILES N[C@@H](CS/C(CC1=CC=CC=C1)=N\O)C(=O)O
- NADP(+) (MNXM5; chebi:58349), C21H25N7O17P3, charge -3, SMILES NC(=O)C1=CC=C[N+]([C@@H]2O[C@H](COP(=O)([O-])OP(=O)([O-])OC[C@H]3O[C@@H](N4C=NC5=C4N=CN=C5N)[C@H](OP(=O)([O-])[O-])[C@@H]3O)[C@@H](O)[C@H]2O)=C1
- H2O (WATER; mnx:WATER), H2O, charge 0, SMILES [H]O[H]

The same reaction in each source database:
- KEGG: (E)-Phenylacetaldoxime + L-Cysteine + NADPH + Oxygen + H+ <=> S-(Phenylacetothiohydroximoyl)-L-cysteine + NADP+ + 2 H2O
- ModelSEED: NADPH + O2 + H+ + L-Cysteine + (E)-Phenylacetaldoxime = 2 H2O + NADP + S-(Phenylacetothiohydroximoyl)-L-cysteine

Names: phenylacetaldehyde-oxime,NADPH:oxygen oxidoreductase (adding cysteine); aromatic aldoxime N-monooxygenase
EC numbers: 1.14.14.45 (aromatic aldoxime N-monooxygenase)
Source identifiers: KEGG R10670, ModelSEED rxn40413
MetaNetX MNXR113991
